Pathway figure: Proposed biosynthetic pathway of alnumycin A by Oja et al
Paper: Reinvestigation of the C-Glycoside Synthase in Alnumycin Biosynthesis Reveals a Conserved Mechanism of C–C Bond Formation. Daan Ren, et al. J Am Chem Soc. 2025 Jun 18;147(24). PMC12228513, F2

Caption: Proposed biosynthetic pathway of alnumycin A by Oja et al.29 Percentiles represent the distribution of isomers, either isolated from an enzymatic reaction (e.g., alnumycin P) or produced during fermentation (e.g., alnumycin C and B)
